Pathway figure: Activation of the AKT/GSK-3B/Beta-catenin pathway via photobiomodulation therapy promotes neural stem cell proliferation in neonatal rat models of hypoxic-ischemic brain damage
Paper: Activation of the AKT/GSK-3β/β-catenin pathway via photobiomodulation therapy promotes neural stem cell proliferation in neonatal rat models of hypoxic-ischemic brain damage. Zhaoying Liao, et al. Ann Transl Med. 2022 Jan;10(2):55. PMC8848383, F8
Text mining of the figure suggests these Homo sapiens genes: SAMD9L, NFKB2, CTNNB1, CCND1, MYC

Caption: Schematic representation showing that photoactivation of the AKT/GSK-3β/β-catenin signaling pathway promotes hippocampal NSC proliferation in a neonatal HIBD model. HIBD, hypoxic-ischemic brain damage; NSC, neural stem cell; SGZ, subgranular zone; TCF, T cell factor; LEF, lymphoid enhancer factor; Axin2, Axis inhibition protein 2; Myc, MYC proto-Oncogene.
